EC 2.7.1.211: protein-Npi-phosphohistidine-sucrose phosphotransferase (BRENDA)
KEGG pathways: Starch and sucrose metabolism
MetaCyc pathways: sucrose degradation I (sucrose phosphotransferase)

Protein in Streptococcus mutans serotype c: scrA (P12655) [Wang 2003, Sato 1989, Zeng 2013]
Function in Streptococcus mutans serotype c: physiological function (the sucrose phosphotransferase system of Streptococcus mutans is independent of regulatory enzyme III) [Sato 1989]; physiological function (loss of phosphotransferase ScrA activity leads to growth stimulation on fructooligosaccharides, due in large part to increased expression of the fruAB (fructanase) operon. ScrA is required for activation of levD expression (a component of fructose/mannose-PTS EII permease) by sucrose through components of the LevQRST complex, but not for activation by the cognate LevQRST sugars fructose or mannose. Sucrose-dependent catabolite repression is also evident in strains containing an intact sucrose phosphotransferase system) [Zeng 2013]
Expression in Streptococcus mutans serotype c: transcription regulator ScrR binds specifically to the promoter regions of both phosphotransferase gene ScrA and sucrose hydrolase gene ScrB. Mutations of high affinity regions OB and OC in the promoter sequences result in constitutive transcription and expression of both the ScrA and ScrB genes [Wang 2003]
Localisation in Streptococcus mutans serotype c: membrane [Sato 1989]
Subunits in Streptococcus mutans serotype c: x * 69983, calculated [Sato 1989]
Molecular weight in Streptococcus mutans serotype c: 69983 Da (calculated from sequence) [Sato 1989]
Cloning in Streptococcus mutans serotype c: expression in Escherichia coli [Sato 1989]
Names used in Streptococcus mutans serotype c: ScrA [Wang 2003, Sato 1989]; ScrR [Wang 2003]; Enzyme IIScr [Sato 1989]; PTS system sucrose-specific EIIBCA component [Sato 1989]

Protein in Escherichia coli: A0A0H3F7X9 (cf. EC 2.7.1.201) [Steen 2014]; E0IXR1 [Feng 2017]
Natural substrates and products in Escherichia coli: [protein]-Npi-phospho-L-histidine + sucrose[side 1] -> [protein]-L-histidine + sucrose 6'-phosphate[side 2] [Feng 2017]
Function in Escherichia coli: physiological function (deletion of repressor TreR enables uptake of sucrose via TreB, an enzyme II protein required for phoshotransferase mediated uptake of trehalose. Once inside the cell, this sucrose is not processed by the TreC hydrolase, nor is it sufficient for growth of the strain. Levels of cscA (invertase) transcript increase in the treR mutant relative to the wild-type strain when grown under low sucrose conditions) [Steen 2014]; metabolism (the enzyme is responsible for transporting the extracellular sucrose into the cell) [Feng 2017]
Localisation in Escherichia coli: membrane [Feng 2017]
Cloning in Escherichia coli: expressed in Bacillus amyloliquefaciens 3DELTA strain [Feng 2017]
Names used in Escherichia coli: treB [Steen 2014]; trehalose(maltose)-specific PTS system components IIBC [Steen 2014]; cscB [Feng 2017]; EIIScr [Feng 2017]; sucrose permease [Feng 2017]

Protein in Streptococcus mutans: studied in [Martin 1979, Jacobson 1984]
Substrates and products in Streptococcus mutans: the reaction requires phosphoenolpyruvate, and 2-phosphoglycerate can only replace phosphoenolpyruvate in the absence of NaF [Martin 1979]; [protein]-Npi-phospho-L-histidine + sucrose[side 1] -> [protein]-L-histidine + sucrose 6G-phosphate[side 2] (product: reaction product is sucrose phosphate) [Martin 1979]
KM in Streptococcus mutans: 0.07 mM for sucrose[side 1] (pH 7.2, 37°C) [Martin 1979]
Function in Streptococcus mutans: physiological function (a mutant lacking sucrose phosphotransferase activity retains phosphotransferase activity for glucose, fructose, mannose, mannitol, sorbitol, lactose, and maltose) [Martin 1979]; physiological function (distinct enzymes II for sucrose and glucose transport exist in Streptococcus mutans. Two integral membrane proteins, enzyme IIScr and enzyme IIG1c, each specific for its sugar substrate, sucrose or glucose, catalyze specific sugar:sugar-phosphate exchange reactions) [Jacobson 1984]
Expression in Streptococcus mutans: up-regulated (Sucrose phosphotransferase activity is inducible by growth on sucrose) [Martin 1979]
Localisation in Streptococcus mutans: membrane [Jacobson 1984]

Protein in Bifidobacterium animalis subsp. lactis: studied in [Feng 2017]
Natural substrates and products in Bifidobacterium animalis subsp. lactis: [protein]-Npi-phospho-L-histidine + sucrose[side 1] -> [protein]-L-histidine + sucrose 6'-phosphate[side 2] [Feng 2017]
Function in Bifidobacterium animalis subsp. lactis: metabolism (the enzyme is responsible for transporting the extracellular sucrose into the cell) [Feng 2017]
Localisation in Bifidobacterium animalis subsp. lactis: membrane [Feng 2017]
Cloning in Bifidobacterium animalis subsp. lactis: expressed in Bacillus amyloliquefaciens 3DELTA strain [Feng 2017]
Names used in Bifidobacterium animalis subsp. lactis: cscB [Feng 2017]; EIIScr [Feng 2017]; sucrose permease [Feng 2017]

Protein in Bacillus subtilis: studied in [Sutrina 1990]; sacP (P05306) [Morabbi Heravi 2018]
Natural substrates and products in Bacillus subtilis: [protein]-Npi-phospho-L-histidine + sucrose[side 1] -> [protein]-L-histidine + sucrose 6'-phosphate[side 2] [Morabbi Heravi 2018]
Function in Bacillus subtilis: physiological function (the sucrose permease lacks a sucrose-specific Enzyme III-like domain or a separate, soluble IIIScr protein. Enzyme IIScr is capable of utilizing the enzyme IIIGlc-like domain of the glucose permease. The IIIGlc-like domain therefore is an autonomous structural unit that assumes a conformation independent of the hydrophobic, N-terminal intramembranal domain of Enzyme IIGlc. Addition of the purified IIIGlc-like domain strongly stimulates the phosphorylation of sucrose, but not that of glucose, in phosphorylation assays that contain the two sugars simultaneously) [Sutrina 1990]
Names used in Bacillus subtilis: Enzyme IIScr [Sutrina 1990]; sacP [Morabbi Heravi 2018]; sucrose-specific transporter [Morabbi Heravi 2018]

Protein in Klebsiella pneumoniae: scrA (P27219) [Titgemeyer 1996]
Localisation in Klebsiella pneumoniae: membrane [Titgemeyer 1996]
Subunits in Klebsiella pneumoniae: x * 43000, SDS-PAGE [Titgemeyer 1996]
Molecular weight in Klebsiella pneumoniae: 43000 Da (x * 43000, SDS-PAGE) [Titgemeyer 1996]
Crystal structure in Klebsiella pneumoniae: modeling of structure. The sequence contains six putative transmembrane helices with three short periplasmic loops and three large intracellular domains [Titgemeyer 1996]
Cloning in Klebsiella pneumoniae: expression in Escherichia coli [Titgemeyer 1996]
Names used in Klebsiella pneumoniae: ScrA [Titgemeyer 1996]

Protein in Streptococcus sobrinus: enzyme is an regulatory protein EIII-independent protein in which the EII and EIII functional domains are covalently linked as a single polypeptide [Chen 1993]
Substrates and products in Streptococcus sobrinus: [protein]-Npi-phospho-L-histidine + sucrose[side 1] -> [protein]-L-histidine + sucrose 6G-phosphate[side 2] [Chen 1993]
Subunits in Streptococcus sobrinus: x * 66529, calculated [Chen 1993]
Molecular weight in Streptococcus sobrinus: 66529 Da [Chen 1993]
Names used in Streptococcus sobrinus: ScrA [Chen 1993]; sucrose-specific enzyme II [Chen 1993]

Protein in Salmonella enterica subsp. enterica serovar Typhimurium: scrA (P08470) [Ebner 1988]
Localisation in Salmonella enterica subsp. enterica serovar Typhimurium: membrane (the protein has the hydropathic profile of an integral membrane protein lacking extended alpha-helical structures) [Ebner 1988]
Post-translational modification in Salmonella enterica subsp. enterica serovar Typhimurium: no signal peptide is found [Ebner 1988]
Subunits in Salmonella enterica subsp. enterica serovar Typhimurium: x * 47500, calculated [Ebner 1988]
Molecular weight in Salmonella enterica subsp. enterica serovar Typhimurium: 47500 Da (x * 47500, calculated) [Ebner 1988]
Names used in Salmonella enterica subsp. enterica serovar Typhimurium: ScrA [Ebner 1988]

Protein in Streptococcus sobrinus 6715: enzyme is an regulatory protein EIII-independent protein in which the EII and EIII functional domains are covalently linked as a single polypeptide [Chen 1993]
Substrates and products in Streptococcus sobrinus 6715: [protein]-Npi-phospho-L-histidine + sucrose[side 1] -> [protein]-L-histidine + sucrose 6G-phosphate[side 2] [Chen 1993]

Protein in Bacillus subtilis 168: sacP (P05306) [Morabbi Heravi 2018]
Natural substrates and products in Bacillus subtilis 168: [protein]-Npi-phospho-L-histidine + sucrose[side 1] -> [protein]-L-histidine + sucrose 6'-phosphate[side 2] [Morabbi Heravi 2018]

Protein in Streptococcus mutans serotype c UA159: scrA (P12655) [Wang 2003, Sato 1989, Zeng 2013]

Protein in Escherichia coli DSM 1116: A0A0H3F7X9 (cf. EC 2.7.1.201) [Steen 2014]

Protein in Streptococcus mutans 6715g: studied in [Jacobson 1984]

Protein in Klebsiella pneumoniae KAY2026: scrA (P27219) [Titgemeyer 1996]

References:
[Wang 2003] Wang, B.; Kuramitsu, H.K. Control of enzyme IIscr and sucrose-6-phosphate hydrolase activities in Streptococcus mutans by transcriptional repressor ScrR binding to the cis-active determinants of the scr regulon (2003), J. Bacteriol., 185, 5791-5799.
[Steen 2014] Steen, J.A.; Bohlke, N.; Vickers, C.E.; Nielsen, L.K. The trehalose phosphotransferase system (PTS) in E. coli W can transport low levels of sucrose that are sufficient to facilitate induction of the csc sucrose catabolism operon (2014), PLoS ONE, 9, e88688.
[Martin 1979] Martin, E.; Wittenberger, C. Characterization of a phosphoenolpyruvate-dependent sucrose phosphotransferase system in Streptococcus mutans (1979), Infect. Immun., 24, 865-868.
[Jacobson 1984] Jacobson, G.R.; Mimura, C.S.; Scott, P.J.; Thompson, P.W. Identification and properties of distinct sucrose and glucose phosphotransferase enzyme II activities in Streptococcus mutans 6715g (1984), Infect. Immun., 46, 854-856.
[Chen 1993] Chen, Y.Y.; Lee, L.N.; LeBlanc, D.J. Sequence analysis of scrA and scrB from Streptococcus sobrinus 6715 (1993), Infect. Immun., 61, 2602-2610.
[Sato 1989] Sato, Y.; Poy, F.; Jacobson, G.R.; Kuramitsu, H.K. Characterization and sequence analysis of the scrA gene encoding enzyme IIScr of the Streptococcus mutans phosphoenolpyruvate-dependent sucrose phosphotransferase system (1989), J. Bacteriol., 171, 263-271.
[Zeng 2013] Zeng, L.; Burne, R.A. Comprehensive mutational analysis of sucrose-metabolizing pathways in Streptococcus mutans reveals novel roles for the sucrose phosphotransferase system permease (2013), J. Bacteriol., 195, 833-843.
[Sutrina 1990] Sutrina, S.L.; Reddy, P.; Saier, M.H.; Reizer, J. The glucose permease of Bacillus subtilis is a single polypeptide chain that functions to energize the sucrose permease (1990), J. Biol. Chem., 265, 18581-18589.
[Titgemeyer 1996] Titgemeyer, F.; Jahreis, K.; Ebner, R.; Lengeler, J.W. Molecular analysis of the scrA and scrB genes from Klebsiella pneumoniae and plasmid pUR400, which encode the sucrose transport protein Enzyme II Scr of the phosphotransferase system and a sucrose-6-phosphate invertase (1996), Mol. Gen. Genet., 250, 197-206.
[Ebner 1988] Ebner, R.; Lengeler, J. DNA sequence of the gene scrA encoding the sucrose transport protein EnzymeII(Scr) of the phosphotransferase system from enteric bacteria: homology of the EnzymeII(Scr) and EnzymeII(Bgl) proteins. (1988), Mol. Microbiol., 2, 9-17.
[Morabbi Heravi 2018] Morabbi Heravi, K.; Altenbuchner, J. Cross talk among transporters of the phosphoenolpyruvate-dependent phosphotransferase system in Bacillus subtilis (2018), J. Bacteriol., 200, e00213-18 .
[Feng 2017] Feng, J.; Gu, Y.; Quan, Y.; Gao, W.; Dang, Y.; Cao, M.; Lu, X.; Wang, Y.; Song, C.; Wang, S. Construction of energy-conserving sucrose utilization pathways for improving poly-gamma-glutamic acid production in Bacillus amyloliquefaciens (2017), Microb. Cell Fact., 16, 98 .